# GAGE12I
Organism: Homo sapiens
Identifier: P0CL82
Protein name: G antigen 12I

Regulation collected from pathway and interaction resources:
Binding partners, no direction known: GMCL1 [HINT, InnateDB, Lit-BM-17; PMID 23029259, 16189514]

Intercellular roles and location: intracellular